Organism: Arabidopsis thaliana
Assembly: Heterotetramer

Components:
- jasmonates (CHEBI:24937), 1 copy
- zinc(2+) (CHEBI:29105), 3 copies
- COI1 (Coronatine-insensitive protein 1, UniProt O04197), 1 copy
- RBX1B (RING-box protein 1b, UniProt Q9M2B0), 1 copy
- ASK17 (SKP1-like protein 17, UniProt Q9SL65), 1 copy
- CUL2 (Cullin-2, UniProt Q9SRZ0), 1 copy

EC: 2.3.2.27
Evidence: biological system reconstruction evidence based on inference from background scientific knowledge used in manual assertion (ECO:0005547)
References: PMID 21554755, PMID 20927106

Complex: SCF(COI1) ubiquitin ligase complex, variant CUL2-RBX1B-ASK17
Complex Portal accession: CPX-1510
Also called: CRL1 complex; Cullin-RING Ligase 1 complex; Cullin-RING ubiquitin Ligase 1 complex; Cullin-Really Interesting New Gene E3 Ligase 1; Cullin-RING E3 ubiquitin ligase 1; SCF-COI1 ubiquitin-ligase complex

SCF(COI1) is a member of the SCF (Skp1-Cullin-F-box) E3 ubiquitin ligase family, which catalyse the last step of ubiquitination cascade, promoting transfer of ubiquitin from an E2 enzyme to form a covalent bond with a substrate lysine. It perceives jasmonate signal and degrades Jasmonate ZIM Domain (JAZ) proteins, which repress the transcription factor MYC2 (Q39204) that binds to cis-acting elements of jasmonate response genes.

Properties: CUL2 is rigid and elongated and functions as a scaffold in the complex. ASK17 binds to the N-terminal Cullin repeat region 1 of CUL2 (CR1) and acts as an adapter recruiting the F-box protein COI1 which binds jasmonate and the substrate JAZ proteins. RBX1B binds to the C-terminal cullin-homology domain of CUL2 (CH) and recruits the E2 enzyme. N-terminal tri-helical F-box motif of COI1 binds to ASK17 via its C-terminal horseshoe-shaped solenoid domain formed by 18 tandem leucine-rich repeats (LRR). The top surface of the COI1 LRR domain has three long intra-repeat loops (loop-2, loop-12 and loop-14) that are involved in hormone and polypeptide substrate binding. The short Glu200-Val220 sequence of JAZ family protein TIFY10A (Q9LMA8) functions as the JAZ1 degron. Inositol pentakisphosphate functions as a cofactor of COI1 and potentiates jasmonate perception by the complex.

Gene Ontology: SCF ubiquitin ligase complex (GO:0019005); jasmonic acid mediated signaling pathway (GO:0009867); response to jasmonic acid (GO:0009753)